# st6gal1, ST6 beta-galactosamide alpha-2,6-sialyltranferase 1 (Danio rerio)

Lipid-related gene in the LIPID MAPS Proteome Database (LMP011852). Gene ID 445376. UniProt Q6KB61.

Synonyms: siat1; zgc:136454
GO function: sialyltransferase activity (IEA)
GO process: protein glycosylation (IEA)
GO component: Golgi apparatus (IEA); integral component of membrane (IEA)
Domains: Glycosyl transferase, family 29